Oxycodone
organism not stated, Comparative Toxicogenomics Database, MeSH D010098

Interactions in context:
- CYP2D6 protein results in decreased methylation of Oxycodone (PMID 19755414)
- CYP2D6 protein results in increased oxidation of Oxycodone (PMID 20590588)
- CYP3A4 protein results in decreased methylation of Oxycodone (PMID 19755414)
